Organism: Francisella tularensis subsp. tularensis (strain WY96-3418)

Sub-pathway: AMP from IMP
Step 1 of 2: Adenylosuccinate synthetase, gene purA (FTW_1884), UniProt A4J037, EC 6.3.4.4
  IMP + L-aspartate + GTP = N(6)-(1,2-dicarboxyethyl)-AMP + GDP + phosphate + 2 H(+) [RHEA:15753]
  Cofactors: Mg(2+)
  Location: Cytoplasm
  Evidence for the pathway: by sequence model

Pathway: AMP biosynthesis via de novo pathway (purine metabolism) in Francisella tularensis subsp. tularensis (strain WY96-3418).
